rotatin
KEGG ortholog K16484
Symbol: RTTN

## Diseases
  Microcephaly syndrome (H02132)

## Functional classification
  KEGG Orthology (KO) > Brite Hierarchies > Protein families: signaling and cellular processes > Cilium and associated proteins
  Cilium and associated proteins > Primary cilia and associated proteins > Other primary cilia associated proteins

## Genes in model organisms
  Homo sapiens (human): RTTN
  Mus musculus (house mouse): Rttn
  Drosophila melanogaster (fruit fly): ana3
  Rattus norvegicus (rat): Rttn
  Danio rerio (zebrafish): rttn

## References
  Stevens NR et al. Ana3 is a conserved protein required for the structural integrity of centrioles and basal bodies. J Cell Biol 187:355-63 (2009) doi:10.1083/jcb.200905031
